Reaction catalysed:
- Cleavage of -Lys-Arg-|-Xaa- and -Arg-Arg-|-Xaa- bonds to process yeast alpha-factor pheromone and killer toxin precursors
Cofactors recorded on its proteins: Ca(2+) (2)

Swiss-Prot proteins (2 in 2 organisms):
- Candida albicans (strain WO-1) (Yeast): KEX2 (O13359)
- Saccharomyces cerevisiae (strain ATCC 204508 / S288c) (Baker's yeast): KEX2 (P13134)

This is EC 3.4.21.61, kexin.
Other names: paired-basic endopeptidase; prohormone-processing endoprotease; proteinase yscF; yeast KEX2 protease
Class: Hydrolases (EC 3.-.-.-) > Acting on peptide bonds (peptidases) (EC 3.4.-.-) > Serine endopeptidases (EC 3.4.21.-)
Comments:
- Calcium activated.
- Inhibited by p-mercuribenzoate.
- Belongs to peptidase family S8.
- Formerly EC 3.4.22.23.
